ptger1b (ZFIN:ZDB-GENE-100922-278)
GO-CAM causal activity model. Organism: Danio rerio.

Annotated activities:
- ptger1b has prostaglandin E receptor activity [direct assay: PMID 23892039]